AR (androgen receptor) (part 8 of 9)
Homo sapiens, OmniPath curated transcription factor targets

Targets, with the resources that list them, continued:
- SHROOM2: HTRIdb; PMID 20610535
- SHROOM3: DoRothEA, HTRIdb, ReMap; PMID 20610535
- SHROOM4: HTRIdb; PMID 20610535
- SHTN1: HTRIdb; PMID 20610535
- SIAH2: HTRIdb; PMID 20610535
- SIK1: HTRIdb; PMID 20610535
- SIK2 (salt inducible kinase 2): HTRIdb; PMID 20610535
- SIK3: DoRothEA, HTRIdb, ReMap; PMID 20610535
- SIL1: DoRothEA, HTRIdb, ReMap; PMID 20610535
- SIM1: HTRIdb; PMID 20610535
- SIM2: HTRIdb; PMID 20610535
- SIMC1: HTRIdb; PMID 20610535
- SINHCAF: HTRIdb; PMID 20610535
- SIPA1L1: DoRothEA, HTRIdb, JASPAR, ReMap; PMID 20610535
- SIPA1L2 (signal induced proliferation associated 1 like 2): ARACNe-GTEx, DoRothEA, HTRIdb, ReMap; PMID 20610535
- SIPA1L3: DoRothEA, HTRIdb, ReMap; PMID 20610535
- SIRPB2 (signal regulatory protein beta 2): HTRIdb; PMID 20610535
- SIRT2 (sirtuin 2): HTRIdb; PMID 20610535
- SIRT4: HTRIdb; PMID 20610535
- SIRT5: HTRIdb; PMID 20610535
- SIX1: HTRIdb; PMID 20610535
- SIX2 (SIX homeobox 2): HTRIdb; PMID 20610535
- SKAP1: HTRIdb; PMID 20610535
- SKAP2: HTRIdb; PMID 20610535
- SKI: HTRIdb; PMID 20610535
- SKIC8: HTRIdb; PMID 20610535
- SKIDA1: HTRIdb; PMID 20610535
- SKIL: HTRIdb; PMID 20610535
- SKOR2: HTRIdb; PMID 20610535
- SKP1: HTRIdb; PMID 20610535
- SKP2: HTRIdb; PMID 20610535
- SLA (Src like adaptor): HTRIdb; PMID 20610535
- SLAIN2: HTRIdb; PMID 20610535
- SLBP: HTRIdb; PMID 20610535
- SLC10A7: HTRIdb; PMID 20610535
- SLC11A2: HTRIdb; PMID 20610535
- SLC12A2: HTRIdb; PMID 20610535
- SLC12A3: HTRIdb; PMID 20610535
- SLC12A6: HTRIdb; PMID 20610535
- SLC12A8: HTRIdb; PMID 20610535
- SLC12A9: HTRIdb; PMID 20610535
- SLC13A4: HTRIdb; PMID 20610535
- SLC14A2: HTRIdb; PMID 20610535
- SLC16A1: HTRIdb; PMID 20610535
- SLC16A10 (solute carrier family 16 member 10): HTRIdb; PMID 20610535
- SLC16A12: HTRIdb; PMID 20610535
- SLC16A2: HTRIdb; PMID 20610535
- SLC16A3 (solute carrier family 16 member 3): HTRIdb; PMID 20610535
- SLC17A5: HTRIdb; PMID 20610535
- SLC19A2: HTRIdb; PMID 20610535
- SLC1A2: HTRIdb; PMID 20610535
- SLC1A3: HTRIdb; PMID 20610535
- SLC1A5: HTRIdb; PMID 20610535
- SLC20A1: HTRIdb; PMID 20610535
- SLC20A2: HTRIdb; PMID 20610535
- SLC22A1: HTRIdb; PMID 20610535
- SLC22A15: HTRIdb; PMID 20610535
- SLC22A23: DoRothEA, HTRIdb, ReMap; PMID 20610535
- SLC22A3 (solute carrier family 22 member 3): HTRIdb; PMID 20610535
- SLC22A5 (solute carrier family 22 member 5): HTRIdb; PMID 20610535
- SLC24A1: HTRIdb; PMID 20610535
- SLC24A3: HTRIdb; PMID 20610535
- SLC24A4: HTRIdb; PMID 20610535
- SLC24A5: HTRIdb; PMID 20610535
- SLC25A10: HTRIdb; PMID 20610535
- SLC25A12: HTRIdb; PMID 20610535
- SLC25A13 (solute carrier family 25 member 13): HTRIdb; PMID 20610535
- SLC25A18: HTRIdb; PMID 20610535
- SLC25A2: HTRIdb; PMID 20610535
- SLC25A20: HTRIdb; PMID 20610535
- SLC25A21: HTRIdb; PMID 20610535
- SLC25A24 (solute carrier family 25 member 24): HTRIdb; PMID 20610535
- SLC25A25: HTRIdb; PMID 20610535
- SLC25A26: HTRIdb; PMID 20610535
- SLC25A27: HTRIdb; PMID 20610535
- SLC25A43: HTRIdb; PMID 20610535
- SLC26A4: HTRIdb; PMID 20610535
- SLC26A8: HTRIdb; PMID 20610535
- SLC26A9: HTRIdb; PMID 20610535
- SLC27A2: HTRIdb; PMID 20610535
- SLC28A1: HTRIdb; PMID 20610535
- SLC29A3: HTRIdb; PMID 20610535
- SLC2A1: CollecTRI, ExTRI, HTRIdb, NTNU.Curated; PMID 17426252, 20610535
- SLC2A12: HTRIdb; PMID 20610535
- SLC2A14: HTRIdb; PMID 20610535
- SLC2A2: HTRIdb; PMID 20610535
- SLC2A5: HTRIdb; PMID 20610535
- SLC2A8: HTRIdb; PMID 20610535
- SLC2A9: HTRIdb; PMID 20610535
- SLC31A1: HTRIdb; PMID 20610535
- SLC31A2: HTRIdb; PMID 20610535
- SLC35A5: HTRIdb; PMID 20610535
- SLC35B4: HTRIdb; PMID 20610535
- SLC35D1: HTRIdb; PMID 20610535
- SLC35D2: HTRIdb; PMID 20610535
- SLC35D4: HTRIdb; PMID 20610535
- SLC35F2: HTRIdb; PMID 20610535
- SLC35F5: HTRIdb; PMID 20610535
- SLC35G2: HTRIdb; PMID 20610535
- SLC35G6: HTRIdb; PMID 20610535
- SLC36A1: HTRIdb; PMID 20610535
- SLC38A1: DoRothEA, HTRIdb, ReMap; PMID 20610535
- SLC38A11: HTRIdb; PMID 20610535
- SLC38A2: HTRIdb; PMID 20610535
- SLC38A4 (solute carrier family 38 member 4): HTRIdb; PMID 20610535
- SLC38A6 (solute carrier family 38 member 6): HTRIdb; PMID 20610535
- SLC38A9: DoRothEA, HTRIdb, ReMap; PMID 20610535
- SLC39A11: HTRIdb; PMID 20610535
- SLC39A14: HTRIdb; PMID 20610535
- SLC39A5: HTRIdb; PMID 20610535
- SLC39A8: HTRIdb; PMID 20610535
- SLC39A9 (solute carrier family 39 member 9): HTRIdb; PMID 20610535
- SLC3A1: HTRIdb; PMID 20610535
- SLC40A1: HTRIdb; PMID 20610535
- SLC41A1: HTRIdb; PMID 20610535
- SLC41A2: HTRIdb; PMID 20610535
- SLC43A3: HTRIdb; PMID 20610535
- SLC44A1: HTRIdb; PMID 20610535
- SLC44A3: DoRothEA, HTRIdb, ReMap; PMID 20610535
- SLC45A1: HTRIdb; PMID 20610535
- SLC45A2 (solute carrier family 45 member 2): HTRIdb; PMID 20610535
- SLC46A3: HTRIdb; PMID 20610535
- SLC47A1: HTRIdb; PMID 20610535
- SLC49A4: HTRIdb; PMID 20610535
- SLC4A10: HTRIdb; PMID 20610535
- SLC4A1AP: HTRIdb; PMID 20610535
- SLC4A2: HTRIdb; PMID 20610535
- SLC4A3: HTRIdb; PMID 20610535
- SLC4A4: HTRIdb; PMID 20610535
- SLC4A7: HTRIdb; PMID 20610535
- SLC5A3: HTRIdb; PMID 20610535
- SLC5A6: HTRIdb; PMID 20610535
- SLC60A2: HTRIdb; PMID 20610535
- SLC66A2: HTRIdb; PMID 20610535
- SLC66A3 (solute carrier family 66 member 3): HTRIdb; PMID 20610535
- SLC67A1: HTRIdb; PMID 20610535
- SLC6A15: HTRIdb; PMID 20610535
- SLC6A6: DoRothEA, HTRIdb, PAZAR; PMID 20610535
- SLC7A1: HTRIdb; PMID 20610535
- SLC7A11: HTRIdb; PMID 20610535
- SLC7A5: HTRIdb; PMID 20610535
- SLC8A1: CollecTRI, DoRothEA, ExTRI, HTRIdb, NTNU.Curated, ReMap; PMID 19945464, 20610535
- SLC9A1: HTRIdb; PMID 20610535
- SLC9A4: HTRIdb; PMID 20610535
- SLC9A5: HTRIdb; PMID 20610535
- SLC9A6: HTRIdb; PMID 20610535
- SLC9A7: HTRIdb; PMID 20610535
- SLC9A9: HTRIdb; PMID 20610535
- SLC9D1: HTRIdb; PMID 20610535
- SLCO2A1: HTRIdb; PMID 20610535
- SLCO3A1: HTRIdb; PMID 20610535
- SLCO5A1: HTRIdb; PMID 20610535
- SLFN5: HTRIdb; PMID 20610535
- SLIT1: HTRIdb; PMID 20610535
- SLIT2: HTRIdb; PMID 20610535
- SLIT3: HTRIdb; PMID 20610535
- SLMAP: HTRIdb; PMID 20610535
- SLN: HTRIdb; PMID 20610535
- SLTM (SAFB like transcription modulator): HTRIdb; PMID 20610535
- SLX4IP: DoRothEA, HTRIdb, ReMap; PMID 20610535
- SLX9 (SLX9 ribosome biogenesis factor): HTRIdb; PMID 20610535
- SMAD1: HTRIdb; PMID 20610535
- SMAD3 (SMAD family member 3): CollecTRI, DoRothEA, ExTRI, HTRIdb, NTNU.Curated, RegNetwork, TRED; PMID 20739403, 20610535
- SMAD4: HTRIdb; PMID 20610535
- SMAD6: DoRothEA, HTRIdb, PAZAR; PMID 20610535
- SMAD7: HTRIdb; PMID 20610535
- SMAD9: HTRIdb; PMID 20610535
- SMAP2: HTRIdb; PMID 20610535
- SMARCA1: ARACNe-GTEx, CollecTRI, DoRothEA, ExTRI, HTRIdb, RegNetwork, TRED; PMID 16373397, 20610535
- SMARCA2: ARACNe-GTEx, CollecTRI, DoRothEA, DoRothEA-A, DoRothEA-reviews, HTRIdb, RegNetwork, TRED; PMID 17721441, 20610535
- SMARCC1: CollecTRI, ExTRI, HTRIdb; PMID 15923603, 20610535
- SMC4: HTRIdb; PMID 20610535
- SMC5: HTRIdb; PMID 20610535
- SMC6: HTRIdb; PMID 20610535
- SMCHD1: HTRIdb; PMID 20610535
- SMCO1: HTRIdb; PMID 20610535
- SMCO2: HTRIdb; PMID 20610535
- SMG1: HTRIdb; PMID 20610535
- SMG6: HTRIdb; PMID 20610535
- SMG7: HTRIdb; PMID 20610535
- SMG9: HTRIdb; PMID 20610535
- SMIM11: HTRIdb; PMID 20610535
- SMIM14: HTRIdb; PMID 20610535
- SMIM19: HTRIdb; PMID 20610535
- SMIM20: HTRIdb; PMID 20610535
- SMIM21: HTRIdb; PMID 20610535
- SMIM29 (small integral membrane protein 29): HTRIdb; PMID 20610535
- SMIM3: HTRIdb; PMID 20610535
- SMIM43: HTRIdb; PMID 20610535
- SMOC1: HTRIdb; PMID 20610535
- SMOX (spermine oxidase): HTRIdb; PMID 20610535
- SMPD2: HTRIdb; PMID 20610535
- SMPDL3A: HTRIdb; PMID 20610535
- SMPDL3B: HTRIdb; PMID 20610535
- SMPX: HTRIdb; PMID 20610535
- SMS: CollecTRI, DoRothEA, DoRothEA-A, DoRothEA-reviews, HTRIdb, TFactS; PMID 15048993, 20610535
- SMTN: HTRIdb; PMID 20610535
- SMUG1: HTRIdb; PMID 20610535
- SMURF2: HTRIdb; PMID 20610535
- SMYD1 (SET and MYND domain containing 1): HTRIdb; PMID 20610535
- SMYD2: DoRothEA, HTRIdb, PAZAR; PMID 20610535
- SMYD3: CollecTRI, DoRothEA, ExTRI, HTRIdb, ReMap; PMID 24174655, 20610535
- SMYD4: HTRIdb; PMID 20610535
- SNAI2: CollecTRI, DoRothEA, DoRothEA-A, DoRothEA-reviews, HTRIdb, TFactS; PMID 16541421, 20610535
- SNAP23 (synaptosome associated protein 23): HTRIdb; PMID 20610535
- SNAP25: HTRIdb; PMID 20610535
- SNAP29: HTRIdb; PMID 20610535
- SNAP47: HTRIdb; PMID 20610535
- SNAPC1: HTRIdb; PMID 20610535
- SNAPC5 (small nuclear RNA activating complex polypeptide 5): HTRIdb; PMID 20610535
- SNCA: HTRIdb; PMID 20610535
- SND1: DoRothEA, HTRIdb, ReMap; PMID 20610535
- SNIP1: HTRIdb; PMID 20610535
- SNN: HTRIdb; PMID 20610535
- SNPH: HTRIdb; PMID 20610535
- SNRK: HTRIdb; PMID 20610535
- SNRPA1: HTRIdb; PMID 20610535
- SNRPB2: HTRIdb; PMID 20610535
- SNRPC: HTRIdb; PMID 20610535
- SNRPE: HTRIdb; PMID 20610535
- SNRPN: HTRIdb; PMID 20610535
- SNTB1: HTRIdb; PMID 20610535
- SNTG1 (syntrophin gamma 1): HTRIdb; PMID 20610535
- SNTG2: HTRIdb; PMID 20610535
- SNTN: HTRIdb; PMID 20610535
- SNX1: HTRIdb; PMID 20610535
- SNX14: HTRIdb; PMID 20610535
- SNX19: HTRIdb; PMID 20610535
- SNX24: HTRIdb; PMID 20610535
- SNX25: HTRIdb; PMID 20610535
- SNX27: HTRIdb; PMID 20610535
- SNX29: HTRIdb; PMID 20610535
- SNX30: HTRIdb; PMID 20610535
- SNX32: HTRIdb; PMID 20610535
- SNX33: HTRIdb; PMID 20610535
- SNX4: HTRIdb; PMID 20610535
- SNX5: HTRIdb; PMID 20610535
- SNX7: HTRIdb; PMID 20610535
- SNX8: HTRIdb; PMID 20610535
- SOAT1: HTRIdb; PMID 20610535
- SOBP: HTRIdb; PMID 20610535
- SOCS4: HTRIdb; PMID 20610535
- SOCS5 (suppressor of cytokine signaling 5): HTRIdb; PMID 20610535
- SOCS6 (suppressor of cytokine signaling 6): HTRIdb; PMID 20610535
- SOD2: CollecTRI, ExTRI, HTRIdb; PMID 18829485, 20610535
- SOHLH2: HTRIdb; PMID 20610535
- SORBS1: HTRIdb; PMID 20610535
- SORBS2: DoRothEA, HOCOMOCO, HTRIdb, ReMap; PMID 20610535
- SORCS2: HTRIdb; PMID 20610535
- SORCS3: HTRIdb; PMID 20610535
- SORD: CollecTRI, DoRothEA, DoRothEA-A, HTRI, HTRIdb, IntAct; PMID 20372835
- SORL1: HTRIdb; PMID 20610535
- SORT1 (sortilin 1): HTRIdb; PMID 20610535
- SOS1: DoRothEA, HTRIdb, RegNetwork, TRED; PMID 20610535
- SOS2: HTRIdb; PMID 20610535
- SOX11: HTRIdb; PMID 20610535
- SOX12: HTRIdb; PMID 20610535
- SOX21: HTRIdb; PMID 20610535
- SOX30: HTRIdb; PMID 20610535
- SOX4: CollecTRI, DoRothEA, DoRothEA-A, DoRothEA-reviews, HTRIdb; PMID 17721441, 20610535
- SOX5: HTRIdb; PMID 20610535
- SOX6: DoRothEA, HOCOMOCO, HTRIdb, ReMap; PMID 20610535
- SOX8: HTRIdb; PMID 20610535
- SOX9 (SRY-box transcription factor 9): HTRIdb; PMID 20610535
- SP100: HTRIdb; PMID 20610535
- SP110: HTRIdb; PMID 20610535
- SP140: HTRIdb; PMID 20610535
- SP2: HTRIdb; PMID 20610535
- SP3: HTRIdb; PMID 20610535
- SP6 (Sp6 transcription factor): HTRIdb; PMID 20610535
- SPAG1: HTRIdb; PMID 20610535
- SPAG11A: HTRIdb; PMID 20610535
- SPAG11B (sperm associated antigen 11B): HTRIdb; PMID 20610535
- SPAG16: HTRIdb; PMID 20610535
- SPAG17: HTRIdb; PMID 20610535
- SPAG9: HTRIdb; PMID 20610535
- SPARC: HTRIdb; PMID 20610535
- SPARCL1 (SPARC like 1): HTRIdb; PMID 20610535
- SPATA12: HTRIdb; PMID 20610535
- SPATA17: HTRIdb; PMID 20610535
- SPATA31H1: HTRIdb; PMID 20610535
- SPATA4: HTRIdb; PMID 20610535
- SPATC1L: HTRIdb; PMID 20610535
- SPATS1: HTRIdb; PMID 20610535
- SPATS2: HTRIdb; PMID 20610535
- SPATS2L: DoRothEA, HTRIdb, ReMap; PMID 20610535
- SPC24: HTRIdb; PMID 20610535
- SPCS3: HTRIdb; PMID 20610535
- SPDL1: HTRIdb; PMID 20610535
- SPDYE1: HTRIdb; PMID 20610535
- SPDYE2: HTRIdb; PMID 20610535
- SPECC1: HTRIdb; PMID 20610535
- SPECC1L: DoRothEA, HTRIdb, ReMap; PMID 20610535
- SPEF2: HTRIdb; PMID 20610535
- SPEG: HTRIdb; PMID 20610535
- SPEN: HTRIdb; PMID 20610535
- SPG11: HTRIdb; PMID 20610535
- SPG7: HTRIdb; PMID 20610535
- SPHK1: HTRIdb; PMID 20610535
- SPIDR: DoRothEA, HTRIdb, PAZAR, ReMap; PMID 20610535
- SPIN1: HTRIdb; PMID 20610535
- SPIN4: HTRIdb; PMID 20610535
- SPINK2: HTRIdb; PMID 20610535
- SPINT2: CollecTRI, ExTRI, HTRIdb; PMID 9719026, 20610535
- SPIRE1: HTRIdb; PMID 20610535
- SPMIP2 (sperm microtubule inner protein 2): HTRIdb; PMID 20610535
- SPMIP3: HTRIdb; PMID 20610535
- SPOCD1: HTRIdb; PMID 20610535
- SPOCK1: ARACNe-GTEx, DoRothEA, HTRIdb, ReMap; PMID 20610535
- SPON2: HTRIdb; PMID 20610535
- SPRED1: HTRIdb; PMID 20610535
- SPRED2 (sprouty related EVH1 domain containing 2): DoRothEA, HTRIdb, ReMap; PMID 20610535
- SPRY1: HTRIdb; PMID 20610535
- SPRY2: HTRIdb; PMID 20610535
- SPRY4: HTRIdb; PMID 20610535
- SPRYD3: HTRIdb; PMID 20610535
- SPSB1: HTRIdb; PMID 20610535
- SPSB4 (splA/ryanodine receptor domain and SOCS box containing 4): HTRIdb; PMID 20610535
- SPTAN1: HTRIdb; PMID 20610535
- SPTBN1: DoRothEA, HTRIdb, ReMap; PMID 20610535
- SPTLC2: HTRIdb; PMID 20610535
- SPTLC3: HTRIdb; PMID 20610535
- SQOR: HTRIdb; PMID 20610535
- SQSTM1 (sequestosome 1): HTRIdb; PMID 20610535
- SRBD1: HTRIdb; PMID 20610535
- SRCAP (Snf2 related CREBBP activator protein): CollecTRI, ExTRI, HTRIdb; PMID 20432434, 20610535
- SRD5A3: CollecTRI, DoRothEA, ExTRI, HTRIdb, TRRUST; PMID 22194926, 20610535
- SREBF2: CollecTRI, DoRothEA, HTRIdb, TFactS; PMID 16541421, 20610535
- SRFBP1: HTRIdb; PMID 20610535
- SRGAP1: HTRIdb; PMID 20610535
- SRGAP2: HTRIdb; PMID 20610535
- SRGAP2B: HTRIdb; PMID 20610535
- SRGAP3: HTRIdb; PMID 20610535
- SRL: HTRIdb; PMID 20610535
- SRM: HTRIdb; PMID 20610535
- SRP14: HTRIdb; PMID 20610535
- SRP54: HTRIdb; PMID 20610535
- SRP72: HTRIdb; PMID 20610535
- SRP9: HTRIdb; PMID 20610535
- SRPK2: HTRIdb; PMID 20610535
- SRPX (sushi repeat containing protein X-linked): HTRIdb; PMID 20610535
- SRPX2: HTRIdb; PMID 20610535
- SRRD: HTRIdb; PMID 20610535
- SRRM1: HTRIdb; PMID 20610535
- SRRT: HTRIdb; PMID 20610535
- SRSF3: HTRIdb; PMID 20610535
- SSB: HTRIdb; PMID 20610535
- SSBP2: HTRIdb; PMID 20610535
- SSBP3: HTRIdb; PMID 20610535
- SSBP3-AS1: HTRIdb; PMID 20610535
- SSH1 (slingshot protein phosphatase 1): HTRIdb; PMID 20610535
- SSH2: HTRIdb; PMID 20610535
- SSR3 (signal sequence receptor subunit 3): HTRIdb; PMID 20610535
- SSU72 (SSU72 homolog, RNA polymerase II CTD phosphatase): HTRIdb; PMID 20610535
- SSUH2: HTRIdb; PMID 20610535
- SSX2IP: HTRIdb; PMID 20610535
- ST3GAL2: HTRIdb; PMID 20610535
- ST3GAL3: HTRIdb; PMID 20610535
- ST3GAL4: HTRIdb; PMID 20610535
- ST3GAL5: HTRIdb; PMID 20610535
- ST3GAL6 (ST3 beta-galactoside alpha-2,3-sialyltransferase 6): HTRIdb; PMID 20610535
- ST6GALNAC5: HTRIdb; PMID 20610535
- ST7: HTRIdb; PMID 20610535
- ST7L: HTRIdb; PMID 20610535
- ST8SIA1: HTRIdb; PMID 20610535
- ST8SIA2: HTRIdb; PMID 20610535
- ST8SIA4: HTRIdb; PMID 20610535
- ST8SIA5: HTRIdb; PMID 20610535
- STAB2: HTRIdb; PMID 20610535
- STAG1: HTRIdb; PMID 20610535
- STAG2: HTRIdb; PMID 20610535
- STAM: HTRIdb; PMID 20610535
- STAM2: HTRIdb; PMID 20610535
- STAMBP: HTRIdb; PMID 20610535
- STAMBPL1: HTRIdb; PMID 20610535
- STARD13: ARACNe-GTEx, DoRothEA, HTRIdb, ReMap; PMID 20610535
- STARD3NL: HTRIdb; PMID 20610535
- STARD5: HTRIdb; PMID 20610535
- STARD6: HTRIdb; PMID 20610535
- STARD7: HTRIdb; PMID 20610535
- STARD8: HTRIdb; PMID 20610535
- STAT2: HTRIdb; PMID 20610535
- STAT4: HTRIdb; PMID 20610535
- STAU2: DoRothEA, HTRIdb, PAZAR; PMID 20610535
- STBD1 (starch binding domain 1): HTRIdb; PMID 20610535
- STC1: HTRIdb; PMID 20610535
- STC2: HTRIdb; PMID 20610535
- STEAP3: HTRIdb; PMID 20610535
- STEAP4: CollecTRI, ExTRI, HTRIdb; PMID 22155408, 20610535
- STIL: HTRIdb; PMID 20610535
- STIM1: CollecTRI, DoRothEA, ExTRI, HTRIdb, TRRUST; PMID 21432868, 20610535
- STIM2: HTRIdb; PMID 20610535
- STK10: HTRIdb; PMID 20610535
- STK11IP: HTRIdb; PMID 20610535
- STK16: HTRIdb; PMID 20610535
- STK17A: HTRIdb; PMID 20610535
- STK17B: HTRIdb; PMID 20610535
- STK24: HTRIdb; PMID 20610535
- STK31: HTRIdb; PMID 20610535
- STK32B (serine/threonine kinase 32B): HTRIdb; PMID 20610535
- STK35: HTRIdb; PMID 20610535
- STK38: HTRIdb; PMID 20610535
- STK38L: HTRIdb; PMID 20610535
- STK39: CollecTRI, DoRothEA, DoRothEA-A, HTRIdb, IntAct, PAZAR, ReMap; PMID 20610535
- STK4 (serine/threonine kinase 4): HTRIdb; PMID 20610535
- STK40: HTRIdb; PMID 20610535
- STKLD1: HTRIdb; PMID 20610535
- STMN1: HTRIdb; PMID 20610535
- STMP1: HTRIdb; PMID 20610535
- STN1: HTRIdb; PMID 20610535
- STOM: HTRIdb; PMID 20610535
- STOML1 (stomatin like 1): HTRIdb; PMID 20610535
- STON2: HTRIdb; PMID 20610535
- STOX1: HTRIdb; PMID 20610535
- STPG1: HTRIdb; PMID 20610535
- STPG4: HTRIdb; PMID 20610535
- STRA6: DoRothEA, HTRIdb, RegNetwork, TRED; PMID 20610535
- STRADB: HTRIdb; PMID 20610535
- STRAP: HTRIdb; PMID 20610535
- STRIP2: HTRIdb; PMID 20610535
- STRN: HTRIdb; PMID 20610535
- STRN3: HTRIdb; PMID 20610535
- STS: CollecTRI, ExTRI, HTRIdb; PMID 24914937, 20610535
- STT3B: HTRIdb; PMID 20610535
- STX10: HTRIdb; PMID 20610535
- STX11: HTRIdb; PMID 20610535
- STX12: HTRIdb; PMID 20610535
- STX16: HTRIdb; PMID 20610535
- STX17: HTRIdb; PMID 20610535
- STX18: HTRIdb; PMID 20610535
- STX6: HTRIdb; PMID 20610535
- STX8 (syntaxin 8): HTRIdb; PMID 20610535
- STXBP1 (syntaxin binding protein 1): HTRIdb; PMID 20610535
- STXBP3: HTRIdb; PMID 20610535
- STXBP4: HTRIdb; PMID 20610535
- STXBP6: DoRothEA, HTRIdb, ReMap; PMID 20610535
- STYK1: HTRIdb; PMID 20610535
- STYXL1: HTRIdb; PMID 20610535
- STYXL2: HTRIdb; PMID 20610535
- SUCLG1: HTRIdb; PMID 20610535
- SUCLG2: HTRIdb; PMID 20610535
- SUCNR1: HTRIdb; PMID 20610535
- SUCO: HTRIdb; PMID 20610535
- SUGCT: ARACNe-GTEx, DoRothEA, HTRIdb, ReMap; PMID 20610535
- SULF1: DoRothEA, HTRIdb, ReMap; PMID 20610535
- SULT1B1: HTRIdb; PMID 20610535
- SULT4A1: HTRIdb; PMID 20610535
- SUMF1: HTRIdb; PMID 20610535
- SUN1: HTRIdb; PMID 20610535
- SUPT3H: HTRIdb; PMID 20610535
- SUPT5H: HTRIdb; PMID 20610535
- SURF2: HTRIdb; PMID 20610535
- SURF4: HTRIdb; PMID 20610535
- SUSD1: HTRIdb; PMID 20610535
- SUSD4: HTRIdb; PMID 20610535
- SUSD5: HTRIdb; PMID 20610535
- SUSD6: CollecTRI, DoRothEA, DoRothEA-A, DoRothEA-reviews, HTRIdb; PMID 20610535
- SUV39H1: HTRIdb; PMID 20610535
- SVEP1 (sushi, von Willebrand factor type A, EGF and pentraxin domain containing 1): HTRIdb; PMID 20610535
- SVIL: HTRIdb; PMID 20610535
- SWAP70 (switching B cell complex subunit SWAP70): HTRIdb; PMID 20610535
- SWSAP1: HTRIdb; PMID 20610535
- SWT1 (SWT1 RNA endoribonuclease homolog): HTRIdb; PMID 20610535
- SYBU: DoRothEA, HTRIdb, ReMap; PMID 20610535
- SYMPK: HTRIdb; PMID 20610535
- SYN2: HTRIdb; PMID 20610535
- SYN3: DoRothEA, HTRIdb, ReMap; PMID 20610535
- SYNCRIP: HTRIdb; PMID 20610535
- SYNDIG1: HTRIdb; PMID 20610535
- SYNE1: DoRothEA, HTRIdb, ReMap; PMID 20610535
- SYNE2: DoRothEA, HTRIdb, ReMap; PMID 20610535
- SYNJ1: HTRIdb; PMID 20610535
- SYNJ2: HTRIdb; PMID 20610535
- SYNJ2BP: HTRIdb; PMID 20610535
- SYNM: HTRIdb; PMID 20610535
- SYNPO: HTRIdb; PMID 20610535
- SYNPO2: HTRIdb; PMID 20610535
- SYNPO2L: HTRIdb; PMID 20610535
- SYNPR: HTRIdb; PMID 20610535
- SYS1: HTRIdb; PMID 20610535
- SYT1: DoRothEA, HTRIdb, ReMap; PMID 20610535
- SYT11: HTRIdb; PMID 20610535
- SYT13: HTRIdb; PMID 20610535
- SYT14: HTRIdb; PMID 20610535
- SYT2: HTRIdb; PMID 20610535
- SYT8: HTRIdb; PMID 20610535
- SYTL2 (synaptotagmin like 2): HTRIdb; PMID 20610535
- SYTL3: HTRIdb; PMID 20610535
- SYTL5: HTRIdb; PMID 20610535
- SZRD1: HTRIdb; PMID 20610535
- TAAR1: HTRIdb; PMID 20610535
- TAB2: HTRIdb; PMID 20610535
- TACC1: DoRothEA, HTRIdb, JASPAR, ReMap; PMID 20610535
- TACC2: CollecTRI, DoRothEA, ExTRI, HTRIdb, ReMap; PMID 22456197, 20610535
- TACR1: HTRIdb; PMID 20610535
- TACSTD2: HTRIdb; PMID 20610535
- TAF11: HTRIdb; PMID 20610535
- TAF1B (TATA-box binding protein associated factor, RNA polymerase I subunit B): HTRIdb; PMID 20610535
- TAF1D: HTRIdb; PMID 20610535
- TAF5L: HTRIdb; PMID 20610535
- TAF6: HTRIdb; PMID 20610535
- TAF8: HTRIdb; PMID 20610535
- TAFA3: HTRIdb; PMID 20610535
- TAGLN2: HTRIdb; PMID 20610535
- TANC1: DoRothEA, HTRIdb, ReMap; PMID 20610535
- TANC2: HTRIdb; PMID 20610535
- TANGO6: HTRIdb; PMID 20610535
- TANK: HTRIdb; PMID 20610535
- TAOK1: HTRIdb; PMID 20610535
- TAOK2: HTRIdb; PMID 20610535
- TAOK3: DoRothEA, HTRIdb, ReMap; PMID 20610535
- TAP2: HTRIdb; PMID 20610535
- TARS3: HTRIdb; PMID 20610535
- TAS2R40: HTRIdb; PMID 20610535
- TASL: HTRIdb; PMID 20610535
- TAX1BP1: HTRIdb; PMID 20610535
- TBC1D1: DoRothEA, HTRIdb, ReMap; PMID 20610535
- TBC1D10A: HTRIdb; PMID 20610535
- TBC1D12: HTRIdb; PMID 20610535
- TBC1D14: HTRIdb; PMID 20610535
- TBC1D16: HTRIdb; PMID 20610535
- TBC1D19: HTRIdb; PMID 20610535
- TBC1D2: HTRIdb; PMID 20610535
- TBC1D22A: HTRIdb; PMID 20610535
- TBC1D22B: HTRIdb; PMID 20610535
- TBC1D23: HTRIdb; PMID 20610535
- TBC1D2B: HTRIdb; PMID 20610535
- TBC1D32: HTRIdb; PMID 20610535
- TBC1D4: HTRIdb; PMID 20610535
- TBC1D5: HTRIdb; PMID 20610535
- TBC1D7: HTRIdb; PMID 20610535
- TBC1D8: DoRothEA, HTRIdb, ReMap; PMID 20610535
- TBC1D9: HTRIdb; PMID 20610535
- TBCD: HTRIdb; PMID 20610535
- TBCE: HTRIdb; PMID 20610535
- TBCK: HTRIdb; PMID 20610535
- TBKBP1: HTRIdb; PMID 20610535
- TBL1X: HTRIdb; PMID 20610535
- TBL1XR1 (TBL1X/Y related 1): CollecTRI, ExTRI, HTRIdb; PMID 24243687, 20610535
- TBP: CollecTRI, DoRothEA, HTRIdb, TRRUST; PMID 9238003, 20610535
- TBPL1: HTRIdb; PMID 20610535
- TBX1: HTRIdb; PMID 20610535
- TBX15: HTRIdb; PMID 20610535
- TBX18: HTRIdb; PMID 20610535
- TBX19: HTRIdb; PMID 20610535
- TBXAS1: DoRothEA, HTRIdb, ReMap; PMID 20610535
- TCAF2: HTRIdb; PMID 20610535
- TCAIM: HTRIdb; PMID 20610535
- TCEA3: HTRIdb; PMID 20610535
- TCF12: DoRothEA, HTRIdb, ReMap; PMID 20610535
- TCF20 (transcription factor 20): HTRIdb; PMID 20610535
- TCF4: HTRIdb; PMID 20610535
- TCF7L1: HTRIdb; PMID 20610535
- TCF7L2: CollecTRI, DoRothEA, HTRIdb, TRRUST; PMID 12799378, 20610535
- TCP11: HTRIdb; PMID 20610535
- TCP11L1: HTRIdb; PMID 20610535
- TCTA: HTRIdb; PMID 20610535
- TCTN1: HTRIdb; PMID 20610535
- TDG: HTRIdb; PMID 20610535
- TDO2: HTRIdb; PMID 20610535
- TDRD1: HTRIdb; PMID 20610535
- TDRD6 (tudor domain containing 6): HTRIdb; PMID 20610535
- TDRD9: HTRIdb; PMID 20610535
- TEAD1: HTRIdb; PMID 20610535
- TEC: HTRIdb; PMID 20610535
- TEDDM1: HTRIdb; PMID 20610535
- TEK: HTRIdb; PMID 20610535
- TENM1: HTRIdb; PMID 20610535
- TENM2: HTRIdb; PMID 20610535
- TENM3: HTRIdb; PMID 20610535
- TENT4B (terminal nucleotidyltransferase 4B): HTRIdb; PMID 20610535
- TENT5A: HTRIdb; PMID 20610535
- TENT5B: HTRIdb; PMID 20610535
- TERB1: HTRIdb; PMID 20610535
- TES (testin LIM domain protein): HTRIdb; PMID 20610535
- TET1: HTRIdb; PMID 20610535
- TET2: HTRIdb; PMID 20610535
- TET3 (tet methylcytosine dioxygenase 3): HTRIdb; PMID 20610535
- TEX12: HTRIdb; PMID 20610535
- TEX2: HTRIdb; PMID 20610535
- TEX35 (testis expressed 35): HTRIdb; PMID 20610535
- TEX9: HTRIdb; PMID 20610535
- TFAP2E: HTRIdb; PMID 20610535
- TFB1M: HTRIdb; PMID 20610535
- TFDP2: HTRIdb; PMID 20610535
- TFE3: HTRIdb; PMID 20610535
- TFEB: HTRIdb; PMID 20610535
- TFPI: HTRIdb; PMID 20610535
- TG: DoRothEA, HTRIdb, JASPAR, ReMap, RegNetwork, TRED; PMID 20610535
- TGFA: CollecTRI, DoRothEA, TRRUST; PMID 11556855
- TGFB2: DoRothEA, HTRIdb, RegNetwork, TRED; PMID 20610535
- TGFBI: HTRIdb; PMID 20610535
- TGFBR1 (transforming growth factor beta receptor 1): HTRIdb; PMID 20610535
- TGFBR2: HTRIdb; PMID 20610535
- TGFBR3: DoRothEA, HTRIdb, ReMap; PMID 20610535
- TGFBRAP1: HTRIdb; PMID 20610535
- TGIF1: HTRIdb; PMID 20610535
- TGM2: CollecTRI, ExTRI, HTRIdb, NTNU.Curated; PMID 19058140, 20610535
- TGM4: HTRIdb; PMID 20610535
- TGOLN2: HTRIdb; PMID 20610535
- TH: CollecTRI, DoRothEA, ExTRI, GEREDB, HTRIdb, TRRUST; PMID 16356647, 20610535
- THADA: DoRothEA, HTRIdb, ReMap; PMID 20610535
- THAP4: HTRIdb; PMID 20610535
- THAP6: HTRIdb; PMID 20610535
- THAP9: HTRIdb; PMID 20610535
- THBS1: HTRIdb; PMID 20610535
- THEM5: HTRIdb; PMID 20610535
- THOC1: HTRIdb; PMID 20610535
- THOC2: HTRIdb; PMID 20610535
- THOC7: HTRIdb; PMID 20610535
- THOP1: HTRIdb; PMID 20610535
- THRA: CollecTRI, DoRothEA, DoRothEA-A, DoRothEA-reviews, HTRIdb; PMID 17721441, 20610535
- THRAP3: HTRIdb; PMID 20610535
- THRB: HTRIdb; PMID 20610535
- THSD1: HTRIdb; PMID 20610535
- THSD4: DoRothEA, HTRIdb, ReMap; PMID 20610535
- THSD7A: DoRothEA, HTRIdb, ReMap; PMID 20610535
- THUMPD2: HTRIdb; PMID 20610535
- THY1: HTRIdb; PMID 20610535
- TIA1: HTRIdb; PMID 20610535
- TIAM1: DoRothEA, HTRIdb, ReMap; PMID 20610535
- TIAM2: HTRIdb; PMID 20610535
- TICAM1: HTRIdb; PMID 20610535
- TICAM2: HTRIdb; PMID 20610535
- TIE1: HTRIdb; PMID 20610535
- TIFA: HTRIdb; PMID 20610535
- TIGD1: HTRIdb; PMID 20610535
- TIGIT (T cell immunoreceptor with Ig and ITIM domains): HTRIdb; PMID 20610535
- TIMM22: HTRIdb; PMID 20610535
- TIMP2: HTRIdb; PMID 20610535
- TIMP3: HTRIdb; PMID 20610535
- TIMP4: HTRIdb; PMID 20610535
- TINAG: HTRIdb; PMID 20610535
- TINAGL1: HTRIdb; PMID 20610535
- TIPARP: HTRIdb; PMID 20610535
- TIPE1 (TNF alpha induced protein 8 like 1): HTRIdb; PMID 20610535
- TIPE3: HTRIdb; PMID 20610535
- TIPRL: HTRIdb; PMID 20610535
- TIRAP: HTRIdb; PMID 20610535
- TJAP1: HTRIdb; PMID 20610535
- TJP1: CollecTRI, DoRothEA, GEREDB, HTRIdb, TRRUST; PMID 18535113, 20610535
- TJP2: HTRIdb; PMID 20610535
- TKT: CollecTRI, ExTRI, HTRIdb; PMID 8807577, 9719026, 20610535
- TKTL1: HTRIdb; PMID 20610535
- TLCD1: HTRIdb; PMID 20610535
- TLCD4: HTRIdb; PMID 20610535
- TLCD5: HTRIdb; PMID 20610535
- TLE1: DoRothEA, HTRIdb, ReMap; PMID 20610535
- TLE3: DoRothEA, HTRIdb, ReMap; PMID 20610535
- TLE4: HTRIdb; PMID 20610535
- TLK2: HTRIdb; PMID 20610535
- TLN1: HTRIdb; PMID 20610535
- TLN2: ARACNe-GTEx, DoRothEA, HTRIdb, ReMap; PMID 20610535
- TLR2: HTRIdb; PMID 20610535
- TLR4: HTRIdb; PMID 20610535
- TLR5: HTRIdb; PMID 20610535
- TLX2: HTRIdb; PMID 20610535
- TM2D2: HTRIdb; PMID 20610535
- TM4SF1: HTRIdb; PMID 20610535
- TM4SF18: HTRIdb; PMID 20610535
- TM4SF19: HTRIdb; PMID 20610535
- TM4SF20: HTRIdb; PMID 20610535
- TM4SF4: HTRIdb; PMID 20610535
- TMA16: HTRIdb; PMID 20610535
- TMA7: HTRIdb; PMID 20610535
- TMBIM4: HTRIdb; PMID 20610535
- TMC1: DoRothEA, HTRIdb, ReMap; PMID 20610535
- TMC3: DoRothEA, HTRIdb, PAZAR; PMID 20610535
- TMC7: HTRIdb; PMID 20610535
- TMCC1: HTRIdb; PMID 20610535
- TMCC3: HTRIdb; PMID 20610535
- TMCO1: HTRIdb; PMID 20610535
- TMCO2: HTRIdb; PMID 20610535
- TMCO4: HTRIdb; PMID 20610535
- TMCO5A: HTRIdb; PMID 20610535
- TMCO5B: HTRIdb; PMID 20610535
- TMED10: HTRIdb; PMID 20610535
- TMEFF1: HTRIdb; PMID 20610535
- TMEFF2: HTRIdb; PMID 20610535
- TMEM100: HTRIdb; PMID 20610535
